a D-glutamyl-gamma-D-alanyl-[SulM alanyl-carrier protein domain] (cpd48741) in ModelSEED biochemistry

formula C22H38N5O12PR2S, charge 0; SMILES *[NH2+][C@@H](COP(=O)([O-])OCC(C)(C)[C@@H](O)C(=O)NCCC(=O)NCCSC(=O)[C@@H](C)NC(=O)CC[C@@H]([NH3+])C(=O)[O-])C(*)=O

MetaCyc Gamma-D-glutamyl-L-alanyl-SulM

Formed in:
- a D-alanyl-[SulM alanyl-carrier protein domain] + a D-glutamyl-[D-glutamyl-carrier protein] <=> H+ + a holo-[D-glutamyl-carrier protein] + a D-glutamyl-gamma-D-alanyl-[SulM alanyl-carrier protein domain] (rxn57680)
Consumed in:
- a L-2,3-diaminopropanoyl-[SulM L-2,3-diaminopropanoate-carrier protein domain] + a D-glutamyl-gamma-D-alanyl-[SulM alanyl-carrier protein domain] <=> a D-glutamyl-gamma-D-alanyl-L-2,3-diaminopropanoyl-[SulM L-2,3-diaminopropanoate-carrier protein domain] + a [SulM alanyl-carrier protein domain] (rxn58246)